MNXR204894: reaction in the MetaNetX namespace

Reaction: (Gal)3 (Glc)1 (GlcNAc)1 (LFuc)1 (Cer)1 [side 1] = (Gal)3 (Glc)1 (GlcNAc)1 (LFuc)1 (Cer)1 [side 2]
Mass and charge balanced. Transport between compartments.

The same reaction in each source database:
- VMH GALFUC12GAL14ACGLCGALGLUSIDEte: (Gal)3 (Glc)1 (GlcNAc)1 (LFuc)1 (Cer)1 [extracellular] => (Gal)3 (Glc)1 (GlcNAc)1 (LFuc)1 (Cer)1 [cytosol]
- VMH GALFUC12GAL14ACGLCGALGLUSIDEtg: (Gal)3 (Glc)1 (GlcNAc)1 (LFuc)1 (Cer)1 [Golgi] => (Gal)3 (Glc)1 (GlcNAc)1 (LFuc)1 (Cer)1 [cytosol]
